Relations of Homo sapiens NSMCE1 in Comparative Toxicogenomics Database, through Pathway Commons
This database curates links between chemicals and genes. Its gene-to-gene pairs are inferred by rule, often only because both genes are linked to the same chemical, so the cited papers may not show a direct effect.

NSMCE1 has its expression controlled by INS [PMID 28628672].
NSMCE1 has its state changed by AQP7 [PMID 11972053, 32406909]; AQP9 [PMID 11972053, 19341753, 32406909]; AS3MT [PMID 28537708, 32406909]; CTSL [PMID 23968587, 32406909]; GSTO1 [PMID 16930657, 32406909]; PNP [PMID 12928150, 19248796, 32406909]; SLCO1B1 [PMID 16479312, 32406909].
NSMCE1 is affected by 2-methylcholine [PMID 21179406]; 3-isobutyl-1-methyl-7H-xanthine [PMID 28628672]; 4,4'-sulfonyldiphenol [PMID 28628672]; CGP 52608 [PMID 28238834]; Lactic Acid [PMID 30851411]; Resveratrol [PMID 23557933]; arsenite(3-) [PMID 32406909]; benzo[a]pyrene [PMID 30157460]; benzo[e]pyrene [PMID 30157460]; copper(II) sulfate [PMID 19549813]; dexamethasone [PMID 28628672]; indometacin [PMID 28628672]; methapyrilene [PMID 30157460]; tris(2-butoxyethyl) phosphate [PMID 29024780]; tunicamycin [PMID 29453283]; urethane [PMID 28818685].
NSMCE1 is in a complex with G3BP1; RORA.